An enzyme

Reaction:
3-hydroxypimeloyl-CoA + NAD+ = 3-oxopimeloyl-CoA + NADH + H+

Reactions in KEGG:
3-Hydroxypimeloyl-CoA + NAD+ <=> 3-Oxopimeloyl-CoA + NADH + H+ (R05305)

Substrates:
3-hydroxypimeloyl-CoA; NAD+

Products:
3-oxopimeloyl-CoA; NADH; H+

Pathways:
Benzoate degradation (map00362)
Metabolic pathways (map01100)
Microbial metabolism in diverse environments (map01120)

This enzyme is 3-hydroxypimeloyl-CoA dehydrogenase.
EC 1.1.1.259
Class: Oxidoreductases > Acting on the CH-OH group of donors > With NAD+ or NADP+ as acceptor
Systematic name: 3-hydroxypimeloyl-CoA:NAD+ oxidoreductase

Comment:
Involved in the anaerobic pathway of benzoate degradation in bacteria.

History:
EC 1.1.1.259 created 2000

References:
Harwood CS and Gibson J. Shedding light on anaerobic benzene ring degradation: a process unique to prokaryotes? J Bacteriol 179:301-9 (1997) PMID:8990279
